A mathematical model (Eukaryota)

Compartments: compartment_1 (size 1)

Species
- APC: initial 1e-08; UniProt P04070 PROC
- Va: initial 2e-07; UniProt P12259 F5
- Va_APC: initial 0; UniProt P12259 F5; UniProt P04070 PROC
- Va3: initial 0
- Va3_APC: initial 0; UniProt P04070 PROC
- Va5: initial 0
- Va5_APC: initial 0; UniProt P04070 PROC
- Va53: initial 0
- Va53_APC: initial 0; UniProt P04070 PROC
- Va56: initial 0
- Va56_APC: initial 0; UniProt P04070 PROC
- Va36: initial 0
- Va36_APC: initial 0; UniProt P04070 PROC
- Va536: initial 0
- Va536_APC: initial 0; UniProt P04070 PROC
- HC: initial 0
- LC: initial 0
- HC5: initial 0
- HC3: initial 0
- HC56: initial 0
- HC36: initial 0
- HC536: initial 0
- LC_APC: initial 0; UniProt P04070 PROC
- HC53: initial 0
- VaA3: initial 0
- VaA53: initial 0
- VaA36: initial 0
- VaA536: initial 0
- VaLCA1: initial 0
- VaLCA1_APC: initial 0; UniProt P04070 PROC

Reactions
1. r1: Va + APC <=> Va_APC
   rate = compartment_1 * (k1 * Va * APC - k2 * Va_APC)
2. r2: Va3 + APC <=> Va3_APC
   rate = compartment_1 * (k1 * Va3 * APC - k2 * Va3_APC)
3. r3: Va5 + APC <=> Va5_APC
   rate = compartment_1 * (k1 * Va5 * APC - k2 * Va5_APC)
4. r4: Va53 + APC <=> Va53_APC
   rate = compartment_1 * (k1 * Va53 * APC - k2 * Va53_APC)
5. r5: Va56 + APC <=> Va56_APC
   rate = compartment_1 * (k1 * Va56 * APC - k2 * Va56_APC)
6. r6: Va36 + APC <=> Va36_APC
   rate = compartment_1 * (k1 * Va36 * APC - k2 * Va36_APC)
7. r7: Va536 + APC <=> Va536_APC
   rate = compartment_1 * (k1 * Va536 * APC - k2 * Va536_APC)
8. r8: Va_APC => Va5_APC
   rate = compartment_1 * k5 * Va_APC
9. r9: Va5_APC => Va56_APC
   rate = compartment_1 * k6 * Va5_APC
10. r10: Va56_APC => Va536_APC
   rate = compartment_1 * k3 * Va56_APC
11. r11: Va5_APC => Va53_APC
   rate = compartment_1 * k3 * Va5_APC
12. r12: Va53_APC => Va536_APC
   rate = compartment_1 * k6 * Va53_APC
13. r13: Va_APC => Va3_APC
   rate = compartment_1 * k3 * Va_APC
14. r14: Va3_APC => Va36_APC
   rate = compartment_1 * k6 * Va3_APC
15. r15: Va36_APC => Va536_APC
   rate = compartment_1 * k5 * Va36_APC
16. r16: Va3_APC => Va53_APC
   rate = compartment_1 * k5 * Va3_APC
17. r17: Va <=> HC + LC
   rate = compartment_1 * (k9 * Va - k10 * HC * LC)
18. r18: Va5 <=> HC5 + LC
   rate = compartment_1 * (k9 * Va5 - k10 * HC5 * LC)
19. r19: Va3 <=> HC3 + LC
   rate = compartment_1 * (k9 * Va3 - k10 * HC3 * LC)
20. r20: Va56 <=> HC56 + LC
   rate = compartment_1 * (k9 * Va56 - k10 * HC56 * LC)
21. r21: Va53 <=> HC53 + LC
   rate = compartment_1 * (k9 * Va53 - k10 * HC53 * LC)
22. r22: Va36 <=> HC36 + LC
   rate = compartment_1 * (k9 * Va36 - k10 * HC36 * LC)
23. r23: Va536 <=> HC536 + LC
   rate = compartment_1 * (k9 * Va536 - k10 * HC536 * LC)
24. r24: LC + APC <=> LC_APC
   rate = compartment_1 * (k1 * LC * APC - k2 * LC_APC)
25. r25: Va3 <=> VaA3 + VaLCA1
   rate = compartment_1 * (k7 * Va3 - k8 * VaA3 * VaLCA1)
26. r26: Va53 <=> VaA53 + VaLCA1
   rate = compartment_1 * (k7 * Va53 - k8 * VaA53 * VaLCA1)
27. r27: Va36 <=> VaA36 + VaLCA1
   rate = compartment_1 * (k7 * Va36 - k8 * VaA36 * VaLCA1)
28. r28: Va536 <=> VaA536 + VaLCA1
   rate = compartment_1 * (k7 * Va536 - k8 * VaA536 * VaLCA1)
29. r29: Va3_APC <=> VaA3 + VaLCA1_APC
   rate = compartment_1 * (k7 * Va3_APC - k8 * VaA3 * VaLCA1_APC)
30. r30: Va53_APC <=> VaA53 + VaLCA1_APC
   rate = compartment_1 * (k7 * Va53_APC - k8 * VaA53 * VaLCA1_APC)
31. r31: Va36_APC <=> VaA36 + VaLCA1_APC
   rate = compartment_1 * (k7 * Va36_APC - k8 * VaA36 * VaLCA1_APC)
32. r32: Va536_APC <=> VaA536 + VaLCA1_APC
   rate = compartment_1 * (k7 * Va536_APC - k7 * VaA536 * VaLCA1_APC)
33. r33: VaLCA1 + APC <=> VaLCA1_APC
   rate = compartment_1 * (k1 * VaLCA1 * APC - k2 * VaLCA1_APC)

Parameters
k1 = 1e+08; k2 = 0.7; k3 = 0.064; k5 = 1; k6 = 0.00052; k7 = 0.028; k8 = 2570; k9 = 1.72e-05; k10 = 2630

This is Hockin1999_BloodCoagulation_VaInactivation (BioModels BIOMD0000000365).

Organism: Eukaryota
Publication: PMID 10346914
Annotated as: GO:0007596